Kim2021 - Development of a Genome-Scale Metabolic Model and Phenome Analysis of the Probiotic Escherichia coli Strain Nissle 1917 (BioModels BIOMD0000001062): Vitamin B6 metabolism
Organism: Escherichia coli
14 reactions and 15 genes.
The model assigns no subsystems; reactions are grouped by the KEGG pathway of their KEGG reaction, so a group may be only a fragment of its pathway.

1. Erythrose 4-phosphate dehydrogenase, EC 1.2.1.72
   D-Erythrose 4-phosphate + H2O + NAD+ <-> 4-Phospho-D-erythronate + 2 H+ + NADH  (cytosol)
   Genes: epd [ECOLIN_RS16265] or gapA [ECOLIN_RS09920]
   Rhea 12058, 12057; KEGG R01825; MetaNetX MNXR97842

2. Erythronate 4-phosphate (4per) dehydrogenase, EC 1.1.1.290
   4-Phospho-D-erythronate + NAD+ <-> H+ + NADH + 2-Oxo-3-hydroxy-4-phosphobutanoate  (cytosol)
   Genes: pdxB [ECOLIN_RS13445]
   Rhea 18831, 18830; KEGG R04210; MetaNetX MNXR102495

3. O-Phospho-4-hydroxy-L-threonine:2-oxoglutarate aminotransferase, EC 2.6.1.52
   2-Oxo-3-hydroxy-4-phosphobutanoate + L-Glutamate <-> O-Phospho-4-hydroxy-L-threonine + 2-Oxoglutarate  (cytosol)
   Genes: serC [ECOLIN_RS04805]
   Rhea 16576, 16575; KEGG R05085; MetaNetX MNXR102169

4. 4-Hydroxy-L-threonine synthase, EC 4.2.3.1
   O-Phospho-4-hydroxy-L-threonine + H2O -> 4-Hydroxy-L-threonine + Phosphate  (cytosol)
   Genes: thrC [ECOLIN_RS00020]
   Rhea 30659, 30662; KEGG R05086; MetaNetX MNXR95024

5. D-alanine transaminase
   D-Alanine + Pyridoxal 5'-phosphate -> Pyridoxamine 5'-phosphate + Pyruvate  (cytosol)
   Genes: glyA [ECOLIN_RS14440] or ltaE [ECOLIN_RS04630]
   Rhea 28565, 28562; KEGG R01147; MetaNetX MNXR95697

6. Pyridoxamine 5'-phosphate oxidase, EC 1.4.3.5
   H2O + O2 + Pyridoxamine 5'-phosphate -> Hydrogen peroxide + Ammonium + Pyridoxal 5'-phosphate  (cytosol)
   Genes: pdxH [ECOLIN_RS09140]
   Rhea 15818, 15819; KEGG R00277; MetaNetX MNXR103355

7. Pyridoxal 5-phosphate phosphatase, EC 3.1.3.74
   H2O + Pyridoxal 5'-phosphate -> Pyridoxal + Phosphate  (cytosol)
   Genes: cof [ECOLIN_RS02670] or yigL [ECOLIN_RS21965] or ybhA [ECOLIN_RS04080] or umpH [ECOLIN_RS03605]
   Rhea 20536, 20535; KEGG R00173; MetaNetX MNXR103368

8. Pyridoxal kinase, EC 2.7.1.35
   ATP + Pyridoxal -> ADP + H+ + Pyridoxal 5'-phosphate  (cytosol)
   Genes: pdxK [ECOLIN_RS13890] or pdxY [ECOLIN_RS09130]
   Rhea 10225, 10227; KEGG R00174; MetaNetX MNXR103361

9. Pyridoxine:NADP+ 4-oxidoreductase, EC 1.1.1.65
   H+ + NADPH + Pyridoxal <-> NADP+ + Pyridoxine  (cytosol)
   Genes: ECOLIN_RS08150
   Rhea 16132, 16129; KEGG R01708; MetaNetX MNXR103366

10. Pyridoxine kinase, EC 2.7.1.35
   Pyridoxine + ATP -> Pyridoxine 5'-phosphate + ADP + H+  (cytosol)
   Genes: pdxK [ECOLIN_RS13890]
   Rhea 25111, 25110; KEGG R01909; MetaNetX MNXR103362

11. Pyridoxine 5-phosphate phosphatase, EC 3.1.3.74
   H2O + Pyridoxine 5'-phosphate -> Phosphate + Pyridoxine  (cytosol)
   Genes: ybhA [ECOLIN_RS04080]
   Rhea 25114, 25113; KEGG R01911; MetaNetX MNXR102440

12. Pyridoxine 5'-phosphate oxidase, EC 1.4.3.5
   O2 + Pyridoxine 5'-phosphate -> Hydrogen peroxide + Pyridoxal 5'-phosphate  (cytosol)
   Genes: pdxH [ECOLIN_RS09140]
   Rhea 15151, 15149; KEGG R00278; MetaNetX MNXR102438

13. Hypothetical enyme, EC 3.1.3.74
   H2O + Pyridoxamine 5'-phosphate -> Pyridoxamine + Phosphate  (cytosol)
   Rhea 25135, 25138; KEGG R02494; MetaNetX MNXR100763

14. Pyridoxamine kinase, EC 2.7.1.35
   ATP + Pyridoxamine -> ADP + H+ + Pyridoxamine 5'-phosphate  (cytosol)
   Genes: pdxK [ECOLIN_RS13890]
   Rhea 25104, 25106; KEGG R02493; MetaNetX MNXR103357